MNXR130545: short-chain acyl-CoA dehydrogenase

Reaction: pentanoyl-CoA (MNXM1104372) + 2,6-dichloroindophenol (MNXM4271) = trans-pent-2-enoyl-coa (MNXM13149) + Reduced 2,6-Dichlorophenolindophenol (MNXM3706)
Not balanced or not checked.
Compounds:
- pentanoyl-CoA (MNXM1104372; chebi:57389), C26H40N7O17P3S, charge -4, SMILES CCCCC(=O)SCCNC(=O)CCNC(=O)[C@H](O)C(C)(C)COP(=O)([O-])OP(=O)([O-])OC[C@H]1O[C@@H](N2C=NC3=C2N=CN=C3N)[C@H](O)[C@@H]1OP(=O)([O-])[O-]
- 2,6-dichloroindophenol (MNXM4271; chebi:945), C12H7Cl2NO2, charge 0, SMILES O=C1C(Cl)=CC(=NC2=CC=C(O)C=C2)C=C1Cl
- trans-pent-2-enoyl-coa (MNXM13149; seedM:cpd16640)
- Reduced 2,6-Dichlorophenolindophenol (MNXM3706; chebi:179421), C12H9Cl2NO2, charge 0, SMILES OC1=CC=C(NC2=CC(Cl)=C(O)C(Cl)=C2)C=C1
EC numbers: 1.3.8.1 (short-chain acyl-CoA dehydrogenase)

The same reaction in each source database:
- SABIO-RK 11493: 2,6-Dichloroindophenol + Pentanoyl-CoA = Reduced 2,6-dichlorophenolindophenol + trans-Pent-2-enoyl-CoA
